# KLC2
Organism: Homo sapiens

Complexes listed under this subunit:
KLC2 x2 [PDB; PDB:3ceq, PDB:3edt]